L-Lysine catabolic process 2 (Mouse)
Organism: Mus musculus
Type: Gene Ontology causal activity model

Activities:
1. L-amino-acid oxidase activity
   input: D-lysinium(1+)
   occurs in: cytosol
   part of: L-lysine catabolic process (occurs in brain) [PMID 10485319]
   is causally upstream of, positive effect (+) step 2 (Crym delta1-piperideine-2-carboxylate reductase activity)
2. delta1-piperideine-2-carboxylate reductase activity, enabled by Crym [PMID 24467707]
   hydron + 1-piperideine-2-carboxylate + NADPH => NADP(+) + L-pipecolic acid zwitterion
   occurs in: peroxisomal matrix [PMID 25214427]
   part of: L-lysine catabolic process (occurs in brain) [PMID 25214427]
   provides input for step 3 (Pipox L-pipecolate oxidase activity)
3. L-pipecolate oxidase activity, enabled by Pipox [PMID 25214427]
   dioxygen + L-pipecolic acid zwitterion => hydrogen peroxide + (S)-1-piperideine-6-carboxylate
   occurs in: peroxisomal matrix [PMID 25214427]
   part of: L-lysine catabolic process (occurs in brain) [PMID 25214427]
   is constitutively upstream of step 4 (Aldh7a1 L-aminoadipate-semialdehyde dehydrogenase [NAD(P)+] activity)
4. L-aminoadipate-semialdehyde dehydrogenase [NAD(P)+] activity, enabled by Aldh7a1 [PMID 32969477]
   water + NAD(1-) + L-allysine zwitterion => hydron + NADH(2-) + L-2-aminoadipate(1-)
   occurs in: mitochondrial matrix [PMID 20207735]
   part of: L-lysine catabolic process (occurs in brain) [PMID 32969477, PMID 39661514]
   provides input for step 5 (Aadat L-2-aminoadipate:2-oxoglutarate transaminase activity)
5. L-2-aminoadipate:2-oxoglutarate transaminase activity, enabled by Aadat [PMID 12126930, PMID 20923787]
   2-oxoglutarate(2-) + L-2-aminoadipate(1-) => 2-oxoadipic acid + L-glutamate(1-)
   occurs in: mitochondrial matrix [PMID 12126930]
   part of: L-lysine catabolic process (occurs in brain) [PMID 12126930, PMID 39661514]
   provides input for step 6 (Dhtkd1 oxidoreductase activity, acting on the aldehyde or oxo group of donors, disulfide as acceptor)
6. oxidoreductase activity, acting on the aldehyde or oxo group of donors, disulfide as acceptor, enabled by Dhtkd1 [PMID 28545977]
   occurs in: mitochondrial matrix [PMID 28545977]
   part of: L-lysine catabolic process (occurs in brain) [PMID 28545977]
   provides input for step 7 (Dlst peptide glutaryltransferase activity)
7. peptide glutaryltransferase activity, enabled by Dlst [PMID 29191460]
   occurs in: mitochondrial matrix [PMID 32160276]
   output: glutaryl-CoA(5-)
   part of: L-lysine catabolic process (occurs in brain) [PMID 32695416]
8. glutaryl-CoA dehydrogenase activity, enabled by Gcdh [PMID 11854167, PMID 16573641]
   glutaryl-CoA(5-) + FAD(3-) => carbon dioxide + crotonoyl-CoA(4-) + FADH2(2-)
   occurs in: mitochondrial matrix [PMID 16573641]
   part of: L-lysine catabolic process (occurs in brain) [PMID 32567100]

Gene products: Aadat, Aldh7a1, Crym, Dhtkd1, Dlst, Gcdh, Pipox